Pathway figure: Nitric oxide counters ethylene effects on ripening fruits
Paper: Nitric oxide counters ethylene effects on ripening fruits. Girigowda Manjunatha, et al. Plant Signal Behav. 2012 Apr 1;7(4):476-483. PMC3419037, F1
Candidate Homo sapiens genes, from OCR of the figure and alias matching: MAPK12, ERF, ACCS, MAPK10, BCL2A1, MAPK8, SLC31A1, MECR, MAPK9, MAPK13, MAT1A, ACACA, ACACB, MAPK11, MAPK14, MAPK3, MAPK1

Caption: Figure 1. A schematic model of ethylene biosynthesis showing a few of its components as affected by NO during fruit ripening. (Straight arrows indicate established phenomena; dotted arrows indicate phenomena of unidentified mechanisms). Ethylene is perceived by a family of five membrane bound receptors (ETR1, ETR2, ERS1, ERS2 and EIN4) which are characterized having a sensor and a response regulator domain. In the absence of ethylene, the receptors activate the kinase activity of CTR1 (constitutive triple response 1) a negative regulator that suppresses downstream progression of signaling. CTR1 then actively suppresses the downstream responses, such that EIN2 and the EIN3/EIL family of transcription factors remain inactive. Upon perception of ethylene, the receptors no longer activate CTR1, thus activating the EIN3/EIL family of transcription factors. Ethylene insensitive 3 (EIN3) target is thought to be the ethylene response factor 1 (ERF1) gene. ERF1 encodes an ethylene response element binding protein (EREBP) that binds the GCC-box, a cis-element of many ethylene response genes, thus activating the ethylene-signaling pathway. In the ethylene cascade, autocatalytic activity of ethylene is reported to form SAM (S-adenosyl methionine) from methionine (MT) which is catalyzed by SAM synthetase, whereas SAM is catalyzed into Aminocyclopropane carboxylic acid (ACC) by ACC synthase and further oxidized into ethylene by ACC oxidase. Ethylene biosynthesis in this route was found affected by NO mainly through inhibition of SAM turnover via S-nitrosylation of transcriptionally produced methionine adenosyl transferase (MAT). Further, genes coding for ACCS and ACCO were downregulated (┴) by NO accounting for the reduction of ethylene. Stoichiometric reduction of ACC to 1-melonyl aminocyclopropane 1-carboxylic acid (MACC) and formation of a stable ternary ACC-ACCO-NO complex can also antagonize ethylene formation. Alternatively, reciprocal interaction of NO and hydrogen peroxide (H2O2) were also presumed affecting MAP kinase-mediated downstream components of ethylene biosynthesis. Growth regulators (GRs) and NO may also influence redox status and other signal generation. As a consequence, NO affects the yield of ethylene, thus delaying expressions of enzymes responsible for cell wall degradation, lignification and pigmentation of fruits conferring shelf life extension.
